MNXR119610: reaction in the MetaNetX namespace

Reaction: (S)-3-acetyloctanal + an L-alpha-amino acid = 2-Methyl-3-n-amyl-dihydropyrrole + a 2-oxo acid + H2O
Not balanced or not checked.
Compounds:
- (S)-3-acetyloctanal (MNXM146335; chebi:82759), C10H18O2, charge 0, SMILES CCCCC[C@@H](CC=O)C(C)=O
- an L-alpha-amino acid (MNXM381; chebi:59869), C2H4NO2*, charge 0, SMILES [*][C@H]([NH3+])C(=O)[O-]
- 2-Methyl-3-n-amyl-dihydropyrrole (MNXM147731; keggC:C21571), C10H19N, charge 0, SMILES CCCCCC1CCN=C1C
- a 2-oxo acid (named as in the source reaction)
- H2O (WATER; mnx:WATER), H2O, charge 0, SMILES [H]O[H]
EC numbers: 2.6.1

The same reaction in each source database:
- MetaCyc RXN-15778: (S)-3-acetyloctanal + an L-amino acid => 2-methyl-3-pentyl-4,5-dihydro-3H-pyrrole + a 2-oxo acid + H2O
